APOBEC3F: innate immunity interactions
Curated in InnateDB. Organism: Homo sapiens.

- BMI1 physically associates with APOBEC3F (physical association). coimmunoprecipitation, epithelial cell, prostate gland, PMID 24457600